Pathway figure: Autophagy pathway consists of several sequential steps as reported previously ()
Paper: PRIMA-1met induces autophagy in colorectal cancer cells through upregulation of the mTOR/AMPK-ULK1-Vps34 signaling cascade. Xiao-Lan Li, et al. Oncol Rep. 2021 May;45(5):86. PMC8025076, F9
Candidate Homo sapiens genes, from OCR of the figure and alias matching: MTOR, MAP1LC3A, ULK1, PIK3C3

Caption: Autophagy pathway consists of several sequential steps as reported previously (). PRIMA-1met markedly induces autophagic vesicle formation and fusion with lysosomes, while also increasing lysosomal degradation in colorectal cancer cell lines with different p53 statuses. PRIMA-1met upregulates AMPK activation in cells expressing wild-type or mutant p53, and negatively regulates mTOR expression in cells with wild-type p53, further increasing Unc-51 like autophagy activating kinase 1 and downstream PI3K Class III (Vps34) activation, regardless of p53 status. PRIMA-1met; p53-reactivation and induction of massive apoptosis-1, APR-017 methylated; ULK1, Unc-51 like autophagy activating kinase 1; AV, autophagic vesicle.
